iKS1317 (BioModels BIOMD0000001087): Glycine, serine and threonine metabolism
Organism: an unnamed organism
50 reactions and 48 genes.
The model assigns no subsystems; reactions are grouped by the KEGG pathway of their KEGG reaction, so a group may be only a fragment of its pathway.

1. L-2,4-diaminobutyrate acetyltransferase (DABAACT), EC 2.3.1.178
   L-2,4-Diaminobutanoate + Acetyl-CoA => CoA + N4-acetyl-L-2.4-diaminobutanoate  (cytoplasm)
   Genes: SCI39.11 [SCO1864]

2. L-ectoine synthase (ECTS), EC 4.2.1.108
   N4-acetyl-L-2.4-diaminobutanoate => L-ectoine + H2O + H+  (cytoplasm)
   Genes: ectC [SCO1866]

3. glycerate kinase (GLYCK2), EC 2.7.1.165
   ATP + (R)-Glycerate => D-Glycerate 2-phosphate + ADP + H+  (cytoplasm)
   Genes: SC6G10.18 [SCO2145] or SC9C7.02 [SCO6466]

4. phosphoglycerate mutase (PGM), EC 5.4.2.11, 5.4.2.12
   D-Glycerate 2-phosphate <=> 3-Phospho-D-glycerate  (cytoplasm)
   Genes: SCO2576 or gpmA [SCO4209] or SC1A2.27c. [SCO6818]

5. phosphoglycerate dehydrogenase (PGCD), EC 1.1.1.95
   3-Phospho-D-glycerate + NAD+ => 3-Phosphohydroxypyruvate + H+ + NADH  (cytoplasm)
   Genes: SCO3478 or SCO5515

6. phosphoserine transaminase (PSERT), EC 2.6.1.52
   3-Phosphohydroxypyruvate + L-Glutamate => 2-Oxoglutarate + O-Phospho-L-serine  (cytoplasm)
   Genes: SCD19.21c [SCO4366]

7. DABA aminotransferase (DABAAT), EC 2.6.1.76
   L-2,4-Diaminobutanoate + 2-Oxoglutarate + H+ <=> L-Aspartate 4-semialdehyde + L-Glutamate  (cytoplasm)
   Genes: SCI39.12 [SCO1865] or SC4H2.20 [SCO5799]

8. aspartate-semialdehyde dehydrogenase (ASAD), EC 1.2.1.11
   L-Aspartate 4-semialdehyde + NADP+ + Phosphate <=> 4-Phospho-L-aspartate + H+ + NADPH  (cytoplasm)
   Genes: SCO2640 or SCO3614

9. aspartate kinase (ASPK), EC 2.7.2.4
   L-Aspartate + ATP <=> 4-Phospho-L-aspartate + ADP  (cytoplasm)
   Genes: SCO3615

10. homoserine dehydrogenase (NADPH) (HSDy), EC 1.1.1.3
   L-Homoserine + NADP+ <=> L-Aspartate 4-semialdehyde + H+ + NADPH  (cytoplasm)
   Genes: SCF51.19c [SCO0420] or SCO5354

11. L-Homoserine:NAD+ oxidoreductase (HSDxi), EC 1.1.1.3
   L-Homoserine + NAD+ <=> L-Aspartate 4-semialdehyde + H+ + NADH  (cytoplasm)
   Genes: SCF51.19c [SCO0420] or SCO5354

12. phosphoserine phosphatase (L-serine) (PSP_L), EC 3.1.3.3
   H2O + O-Phospho-L-serine => Phosphate + L-Serine  (cytoplasm)
   Genes: SCI28.02 [SCO1808] or SCO3691

13. cystathionine beta-synthase (CYSTS), EC 4.2.1.22
   L-Homocysteine + L-Serine => L-Cystathionine + H2O  (cytoplasm)
   Genes: SCE25.18c [SCO3077]

14. cystathionine g-lyase (CYSTGL), EC 4.4.1.1
   L-Cystathionine + H2O => 2-Oxobutanoate + L-Cysteine + Ammonium  (cytoplasm)
   Genes: SCO3920

15. Phosphatidylserine syntase (n-C12:0) (PSSA120), EC 2.7.8.8
   CDP-1,2-didodecanoylglycerol + L-Serine => CMP + H+ + phosphatidylserine (didodecanoyl, n-C12:0)  (cytoplasm)
   Genes: SC9C7.03c [SCO6467]

16. Phosphatidylserine syntase (n-C14:0) (PSSA140), EC 2.7.8.8
   CDP-1,2-ditetradecanoylglycerol + L-Serine => CMP + H+ + phosphatidylserine (ditetradecanoyl, n-C14:0)  (cytoplasm)
   Genes: SC9C7.03c [SCO6467]

17. Phosphatidylserine syntase (n-C14:1) (PSSA141), EC 2.7.8.8
   CDP-1,2-ditetradec-7-enoylglycerol + L-Serine => CMP + H+ + phosphatidylserine (ditetradec-7-enoyl, n-C14:1)  (cytoplasm)
   Genes: SC9C7.03c [SCO6467]

18. Phosphatidylserine syntase (n-C15:0) (PSSA150), EC 2.7.8.8
   CDP-1,2-dipentadecanoylglycerol + L-Serine => CMP + H+ + phosphatidylserine (dipentadecanoyl, n-C15:0)  (cytoplasm)
   Genes: SC9C7.03c [SCO6467]

19. Phosphatidylserine syntase (n-C16:0) (PSSA160), EC 2.7.8.8
   CDP-1,2-dihexadecanoylglycerol + L-Serine => CMP + H+ + phosphatidylserine (dihexadecanoyl, n-C16:0)  (cytoplasm)
   Genes: SC9C7.03c [SCO6467]

20. Phosphatidylserine syntase (n-C16:1) (PSSA161), EC 2.7.8.8
   CDP-1,2-dihexadec-9-enoylglycerol + L-Serine => CMP + H+ + phosphatidylserine (dihexadec-9-enoyl, n-C16:1)  (cytoplasm)
   Genes: SC9C7.03c [SCO6467]

21. Phosphatidylserine syntase (n-C17:0) (PSSA170), EC 2.7.8.8
   CDP-1,2-diheptadecanoylglycerol + L-Serine => CMP + H+ + phosphatidylserine (diheptadecanoyl, n-C17:0)  (cytoplasm)
   Genes: SC9C7.03c [SCO6467]

22. Phosphatidylserine syntase (n-C18:0) (PSSA180), EC 2.7.8.8
   CDP-1,2-dioctadecanoylglycerol + L-Serine => CMP + H+ + phosphatidylserine (dioctadecanoyl, n-C18:0)  (cytoplasm)
   Genes: SC9C7.03c [SCO6467]

23. Phosphatidylserine syntase (n-C18:1) (PSSA181), EC 2.7.8.8
   CDP-1,2-dioctadec-11-enoylglycerol + L-Serine => CMP + H+ + phosphatidylserine (dioctadec-11-enoyl, n-C18:1)  (cytoplasm)
   Genes: SC9C7.03c [SCO6467]

24. Phosphatidylserine syntase (ante-iso-C15:0) (PSSAai150), EC 2.7.8.8
   CDP-1,2-diante-isopentadecanoylglycerol + L-Serine => CMP + H+ + phosphatidylserine (diante-isopentadecanoyl, ante-iso-C15:0)  (cytoplasm)
   Genes: SC9C7.03c [SCO6467]

25. Phosphatidylserine syntase (ante-iso-C17:0) (PSSAai170), EC 2.7.8.8
   CDP-1,2-diante-isoheptadecanoylglycerol + L-Serine => CMP + H+ + phosphatidylserine (diante-isoheptadecanoyl, ante-iso-C17:0)  (cytoplasm)
   Genes: SC9C7.03c [SCO6467]

26. Phosphatidylserine syntase (iso-C14:0) (PSSAi140), EC 2.7.8.8
   CDP-1,2-diisotetradecanoylglycerol + L-Serine => CMP + H+ + phosphatidylserine (diisotetradecanoyl, iso-C14:0)  (cytoplasm)
   Genes: SC9C7.03c [SCO6467]

27. Phosphatidylserine syntase (iso-C15:0) (PSSAi150), EC 2.7.8.8
   CDP-1,2-diisopentadecanoylglycerol + L-Serine => CMP + H+ + phosphatidylserine (diisopentadecanoyl, iso-C15:0)  (cytoplasm)
   Genes: SC9C7.03c [SCO6467]

28. Phosphatidylserine syntase (iso-C16:0) (PSSAi160), EC 2.7.8.8
   CDP-1,2-diisohexadecanoylglycerol + L-Serine => CMP + H+ + phosphatidylserine (diisohexadecanoyl, iso-C16:0)  (cytoplasm)
   Genes: SC9C7.03c [SCO6467]

29. Phosphatidylserine syntase (iso-C17:0) (PSSAi170), EC 2.7.8.8
   CDP-1,2-diisoheptadecanoylglycerol + L-Serine => CMP + H+ + phosphatidylserine (diisoheptadecanoyl, iso-C17:0)  (cytoplasm)
   Genes: SC9C7.03c [SCO6467]

30. Phosphatidylserine syntase (iso-C18:0) (PSSAi180), EC 2.7.8.8
   CDP-1,2-diisooctadecanoylglycerol + L-Serine => CMP + H+ + phosphatidylserine (diisooctadecanoyl, iso-C18:0)  (cytoplasm)
   Genes: SC9C7.03c [SCO6467]

31. glycine hydroxymethyltransferase (GHMT2r), EC 2.1.2.1
   L-Serine + 5,6,7,8-Tetrahydrofolate => Glycine + H2O + 5,10-Methylenetetrahydrofolate  (cytoplasm)
   Genes: glyA [SCO4837] or glyA [SCO5470] or SCO5364

32. glycine C-acetyltransferase (GLYAT), EC 2.3.1.29
   Acetyl-CoA + Glycine <=> L-2-Amino-3-oxobutanoate + CoA  (cytoplasm)
   Genes: SCO6800

33. Glycine dehydrogenase (decarboxylating) (GLYDHD), EC 1.4.4.2
   Glycine + Lipoylprotein => S-Aminomethyldihydrolipoylprotein + CO2  (cytoplasm)
   Genes: SC10A9.20c [SCO1378]

34. Aminomethyltransferase (MTAM_nh4), EC 2.1.2.10
   S-Aminomethyldihydrolipoylprotein + H+ + 5,6,7,8-Tetrahydrofolate => Dihydrolipoylprotein + 5,10-Methylenetetrahydrofolate + Ammonium  (cytoplasm)
   Genes: gcvT [SCO5472]

35. Dihydrolipoamide dehydrogenase (GCCc), EC 1.8.1.4
   Dihydrolipoylprotein + NAD+ => H+ + Lipoylprotein + NADH  (cytoplasm)
   Genes: SCM1.17c [SCO0884] or SCO2180 or SCK13.11 [SCO4919]

36. 5-aminolevulinate synthase (ALAS), EC 2.3.1.37
   Glycine + H+ + Succinyl-CoA => 5-Amino-4-oxopentanoate + CO2 + CoA  (cytoplasm)

37. L-serine deaminase (SERD_L), EC 4.3.1.17, 4.3.1.19
   L-Serine => Ammonium + Pyruvate  (cytoplasm)
   Genes: sdaA [SCO5469] or SCF43A.11c [SCO0821] or 2SCK31.22 [SCO4962] or SCO7292

38. tryptophan synthase (indoleglycerol phosphate) (TRPS1), EC 4.2.1.20
   C'-(3-Indolyl)-glycerol 3-phosphate + L-Serine => Glyceraldehyde 3-phosphate + H2O + L-Tryptophan  (cytoplasm)
   Genes: trpA [SCO2036] and SCO2037

39. glycerate kinase (GLYCK), EC 2.7.1.31
   ATP + (R)-Glycerate => 3-Phospho-D-glycerate + ADP + H+  (cytoplasm)
   Genes: SC6G10.18 [SCO2145] or SC9C7.02 [SCO6466]

40. homoserine kinase (HSK), EC 2.7.1.39
   ATP + L-Homoserine => ADP + H+ + O-Phospho-L-homoserine  (cytoplasm)
   Genes: SCO5356

41. threonine synthase (THRS), EC 4.2.3.1
   H2O + O-Phospho-L-homoserine => Phosphate + L-Threonine  (cytoplasm)
   Genes: SCD95A.26 [SCO4293] or SCO5355

42. L-threonine dehydrogenase (THRD), EC 1.1.1.103
   NAD+ + L-Threonine => L-2-Amino-3-oxobutanoate + H+ + NADH  (cytoplasm)
   Genes: tdh [SCO6799]

43. Threonine aldolase (THRAi), EC 4.1.2.48
   L-Threonine => Acetaldehyde + Glycine  (cytoplasm)
   Genes: 2SCG4.03c [SCO1087] or glyA [SCO4837] or glyA [SCO5470] or SCO5364

44. L-threonine deaminase (THRD_L), EC 4.3.1.19
   L-Threonine => 2-Oxobutanoate + Ammonium  (cytoplasm)
   Genes: SCF43A.11c [SCO0821] or 2SCK31.22 [SCO4962] or SCO7292

45. L-allo-Threonine Aldolase (THRA2i), EC 4.1.2.48
   L-Allo-threonine => Acetaldehyde + Glycine  (cytoplasm)
   Genes: 2SCG4.03c [SCO1087] or glyA [SCO4837] or glyA [SCO5470] or SCO5364

46. choline dehydrogenase (CHOLD), EC 1.1.1.1, 1.1.99.1
   Choline + NAD+ => Betaine aldehyde + H+ + NADH  (cytoplasm)
   Genes: SC2A6.14 [SCO4829] or SCJ12.11c [SCO0199] or SCO1705 or SC9H11.16c. [SCO7362]

47. betaine-aldehyde dehydrogenase (BETALDHx), EC 1.2.1.8
   Betaine aldehyde + H2O + NAD+ => Glycine betaine + 2 H+ + NADH  (cytoplasm)
   Genes: SCO4828 or SC6A9.10c [SCO5657] or SCO5666

48. betaine-aldehyde dehydrogenase (BETALDHy), EC 1.2.1.8
   Betaine aldehyde + H2O + NADP+ => Glycine betaine + 2 H+ + NADPH  (cytoplasm)
   Genes: SCO4828 or SC6A9.10c [SCO5657] or SCO5666

49. betaine aldehyde:oxygen oxidoreductase (BTAOR), EC 1.1.3.17
   Betaine aldehyde + H2O + O2 => Glycine betaine + Hydrogen peroxide + H+  (cytoplasm)

50. Choline dehydrogenase (CHOLD2), EC 1.1.99.1
   Choline + FAD => Betaine aldehyde + FADH2  (cytoplasm)
   Genes: SC2A6.14 [SCO4829]